A KEGG ortholog group

## Pathways
* Kaposi sarcoma-associated herpesvirus infection (map05167)
* Viral carcinogenesis (map05203)

## Functional classification
* KEGG Orthology (KO) > Brite Hierarchies > Protein families: signaling and cellular processes > Viral proteins
* Viral proteins > dsDNA viruses > Kaposi's sarcoma-associated herpesvirus (Human herpesvirus 8)

This ortholog is KSHV transcription activator ORF50.
KEGG ortholog K21650
Symbol: KIE1, ORF50

## References
* Bu W et al. Kaposi's sarcoma-associated herpesvirus/human herpesvirus 8 ORF50/Rta lytic switch protein functions as a tetramer. J Virol 81:5788-806 (2007) doi:10.1128/JVI.00140-07
